MNXR206243: reaction in the MetaNetX namespace

Reaction: (2-Hydroxy-3-octadeca-6,9,12-trienoyloxypropyl) 2-(trimethylazaniumyl)ethyl phosphate [side 1] + H(+) [side 2] + ADP [side 2] + phosphate [side 2] = (2-Hydroxy-3-octadeca-6,9,12-trienoyloxypropyl) 2-(trimethylazaniumyl)ethyl phosphate [side 2] + ATP [side 2] + H2O [side 2]
Mass and charge balanced. Transport between compartments.
Compounds:
- (2-Hydroxy-3-octadeca-6,9,12-trienoyloxypropyl) 2-(trimethylazaniumyl)ethyl phosphate (MNXM1373248; chebi:181146), C26H48NO7P, charge 0, SMILES CCCCCC=CCC=CCC=CCCCCC(=O)OCC(O)COP(=O)([O-])OCC[N+](C)(C)C
- H(+) (MNXM1; mnx:PROTON), H, charge 1, SMILES [H+]
- ADP (MNXM40333; chebi:456216), C10H12N5O10P2, charge -3, SMILES NC1=NC=NC2=C1N=CN2[C@@H]1O[C@H](COP(=O)([O-])OP(=O)([O-])[O-])[C@@H](O)[C@H]1O
- phosphate (MNXM9; chebi:43474), HO4P, charge -2, SMILES [H]OP(=O)([O-])[O-]
- ATP (MNXM3; chebi:30616), C10H12N5O13P3, charge -4, SMILES NC1=NC=NC2=C1N=CN2[C@@H]1O[C@H](COP(=O)([O-])OP(=O)([O-])OP(=O)([O-])[O-])[C@@H](O)[C@H]1O
- H2O (WATER; mnx:WATER), H2O, charge 0, SMILES [H]O[H]

The same reaction in each source database:
- VMH PCHOLN1836_HSABCt: Water [cytosol] + ATP [cytosol] + 1-Octadeca-Trienoylglycerophosphocholine, Sn1-Lpc (18:3, Delta 6, 9, 12) [cytosol] => h [cytosol] + ADP [cytosol] + hydrogenphosphate [cytosol] + 1-Octadeca-Trienoylglycerophosphocholine, Sn1-Lpc (18:3, Delta 6, 9, 12) [extracellular]
